Ortholog: aspartate N-acetyltransferase
KEGG ortholog K18309
Symbol: NAT8L
EC: 2.3.1.17

Reactions catalysed:
- Acetyl-CoA + L-Aspartate <=> CoA + N-Acetyl-L-aspartate (R00487)

Pathways:
- Alanine, aspartate and glutamate metabolism (map00250)
- Metabolic pathways (map01100)

Diseases:
- N-acetylaspartate deficiency (H02800)

Functional classification:
- Enzymes > 2. Transferases > 2.3  Acyltransferases > 2.3.1  Transferring groups other than aminoacyl groups > 2.3.1.17  aspartate N-acetyltransferase

Genes in model organisms:
- Homo sapiens (human): ASPNAT
- Mus musculus (house mouse): Nat8l
- Rattus norvegicus (rat): Nat8l
- Danio rerio (zebrafish): aspnat

Cross-references:
- GO: 0017188

References:
- Wiame E et al. Molecular identification of aspartate N-acetyltransferase and its mutation in hypoacetylaspartia. Biochem J 425:127-36 (2010) doi:10.1042/BJ20091024
